One subsystem of Escherichia_coli_MG1655_HMOs (BioModels MODEL2405300001), a genome-scale metabolic model of Escherichia coli: 7 reactions and 7 genes.
The model assigns no subsystems; reactions are grouped by the KEGG pathway of their KEGG reaction, so a group may be only a fragment of its pathway.

reaction | equation | compartment | EC | gene rule | PMID
Aminobutyraldehyde dehydrogenase | 4-Aminobutanal + H2O + Nicotinamide adenine dinucleotide -> 4-Aminobutanoate + 2 H+ + Nicotinamide adenine dinucleotide - reduced | cytosol | 1.2.1.-, 1.2.1.19, 1.2.1.3 | NP_415961.1 | -
Aspartate 1-decarboxylase | L-Aspartate + H+ -> Beta-Alanine + CO2 | cytosol | 4.1.1.11, 4.1.1.15 | NP_414673.1 | -
Pantothenate synthase | Beta-Alanine + ATP + (R)-Pantoate -> AMP + H+ + (R)-Pantothenate + Diphosphate | cytosol | 6.3.2.1 | NP_414675.1 | -
Dihydropyrimidinase (5,6-dihydrouracil) | 5,6-dihydrouracil + H2O -> N-Carbamoyl-beta-alanine + H+ | cytosol | 3.5.2.2 | NP_418748.1 | -
Beta-ureidopropionase | N-Carbamoyl-beta-alanine + H2O + 2 H+ -> Beta-Alanine + CO2 + Ammonium | cytosol | 3.5.1.6 | - | -
Dihydrouracil dehydrogenase (NADP) | 5,6-dihydrouracil + Nicotinamide adenine dinucleotide phosphate <-> H+ + Nicotinamide adenine dinucleotide phosphate - reduced + Uracil | cytosol | 1.3.1.2 | NP_418473.3 | -
Dihydrouracil dehydrogenase (NAD) | 5,6-dihydrouracil + Nicotinamide adenine dinucleotide <-> H+ + Nicotinamide adenine dinucleotide - reduced + Uracil | cytosol | 1.3.1.1 | NP_416651.1 or NP_416652.4 or (NP_416651.1 and NP_416652.4) | -

Genes: NP_415961.1, NP_414673.1, NP_418748.1, NP_418473.3, NP_416651.1, NP_416652.4, NP_414675.1

Subsystem: beta-Alanine metabolism